PIGG
Organism: Homo sapiens
Identifier: Q5H8A4
Protein name: GPI ethanolamine phosphate transferase 2, catalytic subunit

Regulation collected from pathway and interaction resources:
1. PIGF (GPI ethanolamine phosphate transferase, stabilizing subunit) activates PIGG [HPRD, SIGNOR; PMID 15632136]

Intercellular roles and location: intracellular, transmembrane